GART (Homo sapiens): relations recorded in Comparative Toxicogenomics Database
Gene-to-gene relations here were derived automatically, often by joining two papers through a shared chemical. They need not mean that one gene acts on the other.

GART has its expression controlled by FGF2 [PMID 37664457]; INS [PMID 28628672].
GART has its state changed by ABCC1 [PMID 12018890, 23052202, 26598702]; AQP9 [PMID 15336539, 16968895, 19100828, 23563754, 25953102, 26598702]; CSF3 [PMID 22940758, 26598702]; OGA; SLC2A1 [PMID 17064664, 26598702].
GART is affected by 1-chloro-2,4-dinitrobenzene; 2,4,6-tribromophenol [PMID 31675489]; 2,4-dibromophenyl 2,4,6-tribromophenyl ether [PMID 31675489]; 2-methylcholine [PMID 21179406]; 3,3',5,5'-tetrabromobisphenol A [PMID 31675489]; 3-isobutyl-1-methyl-7H-xanthine [PMID 28628672]; 4,4'-sulfonyldiphenol [PMID 34186270]; 5-fluorouracil [PMID 19219653]; Arsenic [PMID 25304211]; Arsenic Trioxide [PMID 19364129, 22521957, 25419056, 26598702]; Bisphenol B [PMID 34186270]; Cuprizon [PMID 34122009]; N-methyl-4-phenylpyridinium [PMID 24810058]; Resveratrol [PMID 23557933]; Vincristine [PMID 23649840]; Zinc deficiency [PMID 18593933]; all-trans-retinoic acid [PMID 16054129, 33167477]; aristolochic acid A [PMID 33212167]; arsenite(3-) [PMID 22959463]; benzatropine [PMID 34122009]; bisphenol A [PMID 20678512, 21786754, 30816183, 30903817, 32528016, 34186270 and 1 more]; bisphenol F [PMID 28628672, 31601247, 34186270]; cadmium atom [PMID 33040242]; calcitriol [PMID 21592394]; carbamazepine [PMID 24752500].
GART is affected by clozapine [PMID 34122009]; cobalt dichloride [PMID 19320972, 19376846]; copper(II) sulfate [PMID 19549813]; coumestrol [PMID 19167446]; cyclosporin A [PMID 20106945, 25562108]; decabromodiphenyl ether [PMID 31675489]; dexamethasone [PMID 28628672]; diclofenac [PMID 24752500]; enzyme inhibitor [PMID 23301498]; ethyl methanesulfonate [PMID 23649840]; formaldehyde [PMID 23649840]; fulvestrant [PMID 31601247]; gallic acid [PMID 34408198]; hydrogen peroxide [PMID 20044591]; indometacin [PMID 28628672]; ivermectin [PMID 32959892]; menadione [PMID 20044591]; methotrexate [PMID 23897011, 24449571]; methyl methanesulfonate [PMID 23649840]; methylmercury chloride [PMID 28001369]; methylparaben [PMID 31745603]; nickel atom [PMID 23195993, 24768652, 25583101]; ozone [PMID 35430440]; paracetamol [PMID 21420995]; perfluorononanoic acid [PMID 32588087].
GART is affected by perfluorooctanoic acid [PMID 26879310]; ribonucleotide; sodium arsenite [PMID 33939924]; testosterone [PMID 21592394]; trichostatin A [PMID 24935251]; valproic acid [PMID 23179753, 25979313, 26272509, 27188386, 29154799].
GART is in a complex with CAPRIN1.